Stanolone benzoate
KEGG compound C14259
Also called: Dihydrotestosterone benzoate; DHT benzoate

[Properties]
  Formula: C26H34O3
  Exact mass: 394.2508
  Mol weight: 394.5464

[Cross-references]
  CAS: 1057-07-4
  PubChem: 17395259
  ChEBI: 34979
  NIKKAJI: J61.642G
